Organisms with evidence: Saccharomyces cerevisiae, Homo sapiens
Source: MetaCyc
The source copy stores no step order; order and directions below are inferred from shared metabolites.

Reactions in order:
1. a polycistronic tRNA precursor => a 5'-half-tRNA molecule with a 2',3'-cyclic phosphate end + a 3'-half-tRNA molecule with a 5'-OH end + a tRNA intron with a 2',3'-cyclic phosphate and a 5'-hydroxyl terminus (EC 4.6.1.16)
   enzyme: tRNA-splicing endonuclease [Saccharomyces cerevisiae], encoded by SEN54 (YPL083C) + SEN34 (YAR008W) + SEN15 (YMR059W) + SEN2 (YLR105C)
   enzyme: tRNA-splicing endonuclease subunit Sen2 [Homo sapiens], encoded by TSEN2 (Q8NCE0) + TSEN54 (Q7Z6J9) + TSEN15 (Q8WW01) + TSEN34 (Q9BSV6); located in nucleus
2. a 5'-half-tRNA molecule with a 2',3'-cyclic phosphate end + a 3'-half-tRNA molecule with a 5'-OH end + GTP + H2O => a spliced tRNA + GMP + diphosphate + H+ (EC 6.5.1.8)
   enzyme: tRNA-splicing ligase [Homo sapiens], encoded by ZBTB8OS (Q8IWT0) + C2orf49 (Q9BVC5) + C14orf166 (CGI-99) + FAM98B (Q52LJ0) + DDX1 (Q92499), RTCB (HSPC117)

Genes (14): SEN54, SEN34, SEN15, SEN2, TSEN2, TSEN54, TSEN15, TSEN34, ZBTB8OS, C2orf49, C14orf166, FAM98B, DDX1, RTCB

Pathway name: tRNA splicing II

Identifier: PWY-7803
Pathway class: tRNA Splicing
Expected taxonomic range: Archaea; Metazoa
Key reactions: tRNA-splicing ligase
